# cellulose synthase (UDP-forming)
EC 2.4.1.12
Class: Transferases > Glycosyltransferases > Hexosyltransferases
Systematic name: UDP-alpha-D-glucose:(1->4)-beta-D-glucan 4-beta-D-glucosyltransferase (configuration-inverting)
Also called: UDP-glucose---beta-glucan glucosyltransferase; UDP-glucose-cellulose glucosyltransferase; GS-I; beta-1,4-glucosyltransferase; uridine diphosphoglucose-1,4-beta-glucan glucosyltransferase; beta-1,4-glucan synthase; beta-1,4-glucan synthetase; beta-glucan synthase; 1,4-beta-D-glucan synthase; 1,4-beta-glucan synthase; glucan synthase; UDP-glucose-1,4-beta-glucan glucosyltransferase; uridine diphosphoglucose-cellulose glucosyltransferase; UDP-glucose:1,4-beta-D-glucan 4-beta-D-glucosyltransferase; UDP-glucose:(1->4)-beta-D-glucan 4-beta-D-glucosyltransferase

## Reaction
  UDP-alpha-D-glucose + [(1->4)-beta-D-glucosyl]n = UDP + [(1->4)-beta-D-glucosyl]n+1

## Reactions in KEGG
  1,4-beta-D-Glucan(n) + UDP-D-glucose <=> 1,4-beta-D-Glucan(n+1) + UDP (R06023)
  UDP-glucose + Cellulose <=> UDP + Cellulose (R02889)

## Substrates
  UDP-alpha-D-glucose; [(1->4)-beta-D-glucosyl]n

## Products
  UDP; [(1->4)-beta-D-glucosyl]n+1

## Pathways
  Starch and sucrose metabolism (map00500)
  Metabolic pathways (map01100)

## Comment
  Involved in the synthesis of cellulose. A similar enzyme utilizes GDP-glucose [EC 2.4.1.29 cellulose synthase (GDP-forming)].

## Orthologs
  cellulose synthase A (CESA, K10999): Arabidopsis CESA9, CESA10, IRX1, CESA1, CESA2, CEV1, CESA5, IRX3, CESA4, CESA6
  cellulose synthase (UDP-forming) (bcsA, K00694): E. coli bcsA

## History
  EC 2.4.1.12 created 1961

## References
  GLASER L. The synthesis of cellulose in cell-free extracts of Acetobacter xylinum. J Biol Chem 232:627-36 (1958) PMID:13549448
